S-adenosyl-L-methionine biosynthesis in Synechococcus sp. (strain ATCC 27144 / PCC 6301 / SAUG 1402/1) (Anacystis nidulans)

Class: Amino-acid biosynthesis

Sub-pathway: S-adenosyl-L-methionine from L-methionine
Step 1 of 1: S-adenosylmethionine synthase, gene metK (syc1641_d), UniProt Q5N1I9, EC 2.5.1.6
  L-methionine + ATP + H2O = S-adenosyl-L-methionine + phosphate + diphosphate [RHEA:21080]
  Cofactors: Mg(2+), K(+)
  Location: Cytoplasm
  Function: Catalyzes the formation of S-adenosylmethionine (AdoMet) from methionine and ATP. The overall synthetic reaction is composed of two sequential steps, AdoMet formation and the subsequent tripolyphosphate hydrolysis which occurs prior to release of AdoMet from the enzyme.
  Evidence for the pathway: by sequence model
